A compound

Properties
Formula: C18H22N2O2
Exact mass: 298.1681
Mol weight: 298.38

Reactions
Acetyl-CoA + Fumigaclavine B <=> CoA + this compound (R10200, EC 2.3.1.205)
this compound + Dimethylallyl diphosphate <=> Fumigaclavine C + Diphosphate (R10201, EC 2.5.1.100)

Pathways
Indole alkaloid biosynthesis (map00901)
Metabolic pathways (map01100)
Biosynthesis of secondary metabolites (map01110)

Modules
Fumigaclavine biosynthesis, chanoclavine-I aldehyde => fumigaclavine C (M00964)

Classification
Secondary metabolites in pathway maps [br08011.html] > Biosynthetic pathways and modules of secondary metabolites

Name of this compound: Fumigaclavine A
KEGG compound C20436

Cross-references
CAS: 6879-59-0
PubChem: 163312173
